MNXR108446: L-leucyl-tRNA(Leu):protein leucyltransferase

Reaction: Protein + L-Leucyl-tRNA = L-Leucyl-protein + a tRNALeu
Not balanced or not checked.
EC numbers: 2.3.2.6 (lysine/arginine leucyltransferase)

The same reaction in each source database:
- KEGG R03813 (L-leucyl-tRNA(Leu):protein leucyltransferase): L-Leucyl-tRNA + Protein <=> tRNA(Leu) + L-Leucyl-protein
